1-Feruloyl-D-glucose (cpd17856) in ModelSEED biochemistry

formula C16H20O9, charge 0; SMILES COc1cc(/C=C/C(=O)O[C@@H]2O[C@H](CO)[C@@H](O)[C@H](O)[C@H]2O)ccc1O; InChIKey JWRQVQWBNRGGPK-PMQCXRHVSA-N

Synonyms: (E)-1-O-feruloyl-beta-D-glucopyranose; (E)-4'-hydroxy-3'-methoxycinnamoyl-beta-D-glucopyranose; 1-O-(E)-feruloyl-beta-D-glucose; 1-O-(E)-p-feruloyl-beta-D-glucopyranose; 1-O-Feruloyl-beta-D-glucose; 1-O-[(2E)-3-(4-hydroxy-3-methoxyphenyl)prop-2-enoyl]-beta-D-glucopyranose; 1-O-[(E)-feruloyl]-beta-D-glucose; 1-O-feruloyl-beta-D-glucose

KEGG C17759; MetaCyc CPD-15281, CPD-8673; ChEBI 81321

Formed in:
- UDP-glucose + Ferulate <=> UDP + 1-Feruloyl-D-glucose (rxn14079, EC 2.4.1.120, 2.4.1.126)
- S-Adenosyl-L-methionine + 1-Caffeoyl-beta-D-glucose <=> S-Adenosyl-homocysteine + H+ + 1-Feruloyl-D-glucose (rxn47918)
Consumed in:
- Betanin + 1-Feruloyl-D-glucose <=> D-Glucose + Lampranthin II (rxn14211, EC 2.3.1.-)
- Amaranthin + 1-Feruloyl-D-glucose <=> D-Glucose + Celosianin II (rxn14335, EC 2.3.1.-)
- Amaranthin + 1-Feruloyl-D-glucose <=> beta-D-Glucose + Celosianin II (rxn15802, EC 2.3.1.-)
- Amaranthin + 1-Feruloyl-D-glucose <=> Celosianin II + alpha-D-Glucose (rxn15803, EC 2.3.1.-)
- Betanin + 1-Feruloyl-D-glucose <=> beta-D-Glucose + Lampranthin II (rxn15806, EC 2.3.1.-)
- Betanin + 1-Feruloyl-D-glucose <=> Lampranthin II + alpha-D-Glucose (rxn15807, EC 2.3.1.-)
- Pelargonidin 3-glucoside + 1-Feruloyl-D-glucose => H+ + Ferulate + Pelargonidin 3,7-di-O-beta-D-glucoside (rxn41384)
- 1-Feruloyl-D-glucose + cyanidin 3-O-(6-O-beta-D-glucosyl-2-O-beta-D-xylosyl-beta-D-galactoside) <=> D-Glucose + H+ + cyanidin O-O-[6-O-(6-O-feruloyl-beta-D-glucosyl)-2-O-beta-D-xylosyl-beta-D-galactoside] (rxn42790, EC 2.3.1.213)
- Cyanidin 3-O-glucoside + 1-Feruloyl-D-glucose => H+ + Ferulate + cyanidin-3,5-diglucoside (rxn44405)
- Cyanidin 3-O-glucoside + 1-Feruloyl-D-glucose <=> H+ + Ferulate + Cyanidin 3,7-di-O-beta-D-glucoside (rxn45062)
- Betanin + 1-Feruloyl-D-glucose <=> D-Glucose + lampranthin II (rxn46017)
- Mirtillin + 1-Feruloyl-D-glucose <=> H+ + Ferulate + Delphinidin 3,7-di-O-beta-D-glucoside (rxn46818)